Enzyme: UDP-Glc:alpha-D-GlcNAc-glucosaminyl-diphosphoundecaprenol beta-1,3-glucosyltransferase
EC 2.4.1.305
Class: Transferases > Glycosyltransferases > Hexosyltransferases
Systematic name: UDP-alpha-D-glucose:N-acetyl-alpha-D-glucosaminyl-diphospho-ditrans,octacis-undecaprenol beta-1,3-glucosyltransferase
Also called: WfaP; WfgD; UDP-Glc:GlcNAc-pyrophosphate-lipid beta-1,3-glucosyltransferase; UDP-Glc:GlcNAc-diphosphate-lipid beta-1,3-glucosyltransferase

Reaction
* UDP-alpha-D-glucose + N-acetyl-alpha-D-glucosaminyl-diphospho-ditrans,octacis-undecaprenol = UDP + beta-D-Glc-(1->3)-alpha-D-GlcNAc-diphospho-ditrans,octacis-undecaprenol

Reactions in KEGG
* UDP-glucose + N-Acetyl-D-glucosaminyldiphosphoundecaprenol <=> UDP + beta-D-Glc-(1->3)-alpha-D-GlcNAc-diphospho-ditrans,octacis-undecaprenol (R10434)

Substrates
* UDP-alpha-D-glucose; N-acetyl-alpha-D-glucosaminyl-diphospho-ditrans,octacis-undecaprenol

Products
* UDP; beta-D-Glc-(1->3)-alpha-D-GlcNAc-diphospho-ditrans,octacis-undecaprenol

Comment
* The enzyme is involved in the the biosynthesis of the O-polysaccharide repeating unit of the bacterium Escherichia coli serotype O56 and serotype O152.

Orthologs
* UDP-Glc:alpha-D-GlcNAc-glucosaminyl-diphosphoundecaprenol beta-1,3-glucosyltransferase (wfaP, wfgD, K21363)

History
* EC 2.4.1.305 created 2013

References
* Brockhausen I et al. Characterization of two beta-1,3-glucosyltransferases from Escherichia coli serotypes O56 and O152. J Bacteriol 190:4922-32 (2008) PMID:18487334
